Compound: 3-Hexenal
KEGG compound C16310
Also called: (3Z)-Hexenal

[Properties]
  Formula: C6H10O
  Exact mass: 98.0732
  Mol weight: 98.14

[Reactions]
  13(S)-HPOT <=> 12-Oxo-9(Z)-dodecenoic acid + 3-Hexenal (R07870)
  3-Hexenal + NADH + H+ <=> 3-Hexenol + NAD+ (R10783, EC 1.1.1.1)

[Pathways]
  alpha-Linolenic acid metabolism (map00592)
  Biosynthesis of secondary metabolites (map01110)

[Classification]
  Lipids > FA  Fatty acyls > FA06 Fatty aldehydes

[Cross-references]
  PubChem: 47205618
  LIPIDMAPS: LMFA06000110
  KNApSAcK: C00000352 C00000353
  NIKKAJI: J59.820H
